Organism: Arabidopsis thaliana
Source: iPTMnet
Note: the organism is that of the substrates

Substrates (phosphorylation sites) (9):
- BZO2H3 (bZIP transcription factor family protein): S294 (UniProt); S29 (UniProt); S300 (UniProt); PMID 26263501
- GRIK1 (geminivirus rep interacting kinase 1): S261 (UniProt); PMID 20164192
- GRIK2 (geminivirus rep interacting kinase 2): S260 (UniProt); PMID 20164192
- ICK5 (Cyclin-dependent kinase inhibitor family protein): T151 (UniProt); PMID 23617622
- KRP6 (KIP-related protein 6): T152 (UniProt); PMID 23617622
- MYC2 (Basic helix-loop-helix (bHLH) DNA-binding family protein): S563 (UniProt); PMID 24890857
- NUC (C2H2-like zinc finger protein): S178 (UniProt); S182 (UniProt); T98 (UniProt); PMID 25929516
- PTP1 (protein tyrosine phosphatase 1): S7 (RLIMS-P); T6 (RLIMS-P); PMID 27029354
- WRI1 (Integrase-type DNA-binding superfamily protein): S166 (UniProt); T70 (UniProt); PMID 28314829

Enzyme: KIN10
